Inflammatory response and cell death after stroke
The Role of Inflammatory Response in Stroke Associated Programmed Cell Death. K. Duris, et al. Curr Neuropharmacol. 2018 Nov;16(9):1365-1374. PMC6251044, F2

The inflammatory response and cell death after stroke. DAMPs (damage associated molecular pattern) are released from injured/necrotic cells in response to tissue damage. Inflammation is triggered in response to DAMPs through PRRs (pattern recognition receptors). Pro-inflammatory cytokines act through death receptors (Fas, TNF, TRAIL) triggering either caspase-8 apoptotic pathway (extrinsic), or RIP1-RIP3 (receptor-interacting protein kinases)-MLKL (mixed-lineage kinase domain-like protein) pathway resulting in necroptosis. The RIP1-RIP3 pathway may induce apoptosis when MLKL is not present. PRRs also contribute to inflammation by induction of inflamasome formation and caspase-1 activation, resulting in maturation and releasing of pro-inflammatory cytokines from the pyroptotic cells.

Possible Mus musculus genes, matched automatically to the figure's text: Tnf, Fas, fa, Mlkl
